Participants:
- docosan-1-ol: CHEBI:31000; formula C22H46O, charge 0; SMILES CCCCCCCCCCCCCCCCCCCCCCO
- (9Z)-octadecenoyl-CoA [oleoyl-CoA(4−)]: CHEBI:57387; formula C39H64N7O17P3S, charge -4; SMILES CCCCCCCC/C=C\CCCCCCCC(=O)SCCNC(=O)CCNC(=O)[C@H](O)C(C)(C)COP(=O)([O-])OP(=O)([O-])OC[C@H]1O[C@@H](n2cnc3c(N)ncnc32)[C@H](O)[C@@H]1OP(=O)([O-])[O-]
- 1-O-docosyl (9Z)-octadecenoate [Behenyl oleate]: CHEBI:165648; formula C40H78O2, charge 0; SMILES CCCCCCCC/C=C\CCCCCCCC(=O)OCCCCCCCCCCCCCCCCCCCCCC
- CoA [coenzyme A(4−)]: CHEBI:57287; formula C21H32N7O16P3S, charge -4; SMILES CC(C)(COP(=O)([O-])OP(=O)([O-])OC[C@H]1O[C@@H](n2cnc3c(N)ncnc32)[C@H](O)[C@@H]1OP(=O)([O-])[O-])[C@@H](O)C(=O)NCCC(=O)NCCS
Reaction SMILES (left to right): CCCCCCCCCCCCCCCCCCCCCCO.CCCCCCCC/C=C\CCCCCCCC(=O)SCCNC(=O)CCNC(=O)[C@H](O)C(C)(C)COP(=O)([O-])OP(=O)([O-])OC[C@H]1O[C@@H](N2C=NC3=C2N=CN=C3N)[C@H](O)[C@@H]1OP(=O)([O-])[O-]>>CCCCCCCC/C=C\CCCCCCCC(=O)OCCCCCCCCCCCCCCCCCCCCCC.CC(C)(COP(=O)([O-])OP(=O)([O-])OC[C@H]1O[C@@H](N2C=NC3=C2N=CN=C3N)[C@H](O)[C@@H]1OP(=O)([O-])[O-])[C@@H](O)C(=O)NCCC(=O)NCCS
Status: approved, chemically balanced.

Literature: PMID:35238077

These participants make up RHEA:81783: docosan-1-ol + (9Z)-octadecenoyl-CoA = 1-O-docosyl (9Z)-octadecenoate + CoA
Gene Ontology function: GO:0047196 long-chain-alcohol O-fatty-acyltransferase activity
Specific form of: a long chain fatty alcohol + a fatty acyl-CoA = a long-chain alcohol wax ester + CoA (RHEA:38443)
